NECTIN1 is the receptor for Pseudorabies virus envelope glycoprotein D (Human).
Organism: Homo sapiens, Human alphaherpesvirus 1 strain 17, Suid herpesvirus 1 (strain Rice)
Type: Gene Ontology causal activity model
Gene products: NECTIN1, P07645

Activities:
1. receptor ligand activity, enabled by P07645 [PMID 28542478]
   input: NECTIN1 [PMID 28542478]
   occurs in: virion membrane [GO_REF:0000024]
   part of: symbiont entry into host cell [PMID 28542478]
   directly positively regulates (+) step 2 (NECTIN1 virus receptor activity) [PMID 25231300]
2. virus receptor activity, enabled by NECTIN1 [PMID 28542478]
   occurs in: plasma membrane [PMID 34587223]
   part of: symbiont entry into host cell [PMID 28542478]